Organism: Mus musculus

Receptors in cell-cell communication lists:
1. Qrfpr (Pyroglutamylated RF-amide peptide receptor): listed by Baccin 2020, Cain 2020, CellChatDB v2, CellTalkDB, ConnectomeDB2025, LIANA mouse consensus, NicheNet v1, OmniPath ligrecextra; [this ligand] signalling; secreted signaling; stimulation; secreted ligand; curators' verdict: not expressed; PMID 25386115, 30219516, 12714592, 38897996, 23396314, 14657341, 16500002
2. P2ry14 (P2Y purinoceptor 14): listed by Baccin 2020, Cain 2020, LIANA mouse consensus, NicheNet v1, OmniPath ligrecextra, Skelly 2018; stimulation; secreted ligand; curators' verdict: not expressed; PMID 12714592
3. Npffr1: listed by ConnectomeDB2025, NicheNet v1; inferred from the human pair; predicted; PMID 23911743
4. Npffr2 (Neuropeptide FF receptor 2): listed by ConnectomeDB2025, NicheNet v1; inferred from the human pair; predicted; PMID 23911743
5. Adra1a (Alpha-1A adrenergic receptor): listed by NicheNet v1; predicted
6. Adra1b (Alpha-1B adrenergic receptor): listed by NicheNet v1; predicted
7. Adra1d (Alpha-1D adrenergic receptor): listed by NicheNet v1; predicted
8. Agtr1a (Type-1 angiotensin II receptor A): listed by NicheNet v1; predicted
9. Avpr1a (Vasopressin V1a receptor): listed by NicheNet v1; predicted
10. Avpr1b (Vasopressin V1b receptor): listed by NicheNet v1; predicted
11. Bdkrb1 (B1 bradykinin receptor): listed by NicheNet v1; predicted
12. Bdkrb2 (B2 bradykinin receptor): listed by NicheNet v1; predicted
13. Casr (Extracellular calcium-sensing receptor): listed by NicheNet v1; predicted
14. Cckar (Cholecystokinin receptor type A): listed by NicheNet v1; predicted
15. Cckbr (Gastrin/cholecystokinin type B receptor): listed by NicheNet v1; predicted
16. Chrm1 (Muscarinic acetylcholine receptor M1): listed by NicheNet v1; predicted
17. Chrm3 (Muscarinic acetylcholine receptor M3): listed by NicheNet v1; predicted
18. Chrm5 (Muscarinic acetylcholine receptor M5): listed by NicheNet v1; predicted
19. Cysltr1 (Cysteinyl leukotriene receptor 1): listed by NicheNet v1; predicted
20. Cysltr2 (Cysteinyl leukotriene receptor 2): listed by NicheNet v1; predicted
21. Ednra (Endothelin-1 receptor): listed by NicheNet v1; predicted
22. Ednrb (Endothelin receptor type B): listed by NicheNet v1; predicted
23. F2r (Proteinase-activated receptor 1): listed by NicheNet v1; predicted
24. F2rl1 (Proteinase-activated receptor 2): listed by NicheNet v1; predicted
25. F2rl2 (Proteinase-activated receptor 3): listed by NicheNet v1; predicted
26. F2rl3 (Proteinase-activated receptor 4): listed by NicheNet v1; predicted
27. Ffar1 (Free fatty acid receptor 1): listed by NicheNet v1; predicted
28. Ffar2 (Free fatty acid receptor 2): listed by NicheNet v1; predicted
29. Ffar3 (Free fatty acid receptor 3): listed by NicheNet v1; predicted
30. Fpr2 (Formyl peptide receptor 2): listed by NicheNet v1; predicted
31. G3UWA8: listed by OmniPath ligrecextra; stimulation; PMID 12714592, 23396314, 14657341, 16500002, 25386115
32. Gcgr (Glucagon receptor): listed by NicheNet v1; predicted
33. Ghsr (Growth hormone secretagogue receptor type 1): listed by NicheNet v1; predicted
34. Gnrhr (Gonadotropin-releasing hormone receptor): listed by NicheNet v1; predicted
35. Gpr132 (Probable G protein-coupled receptor 132): listed by NicheNet v1; predicted
36. Gpr17 (Uracil nucleotide/cysteinyl leukotriene receptor): listed by NicheNet v1; predicted
37. Gpr4 (G protein-coupled receptor 4): listed by NicheNet v1; predicted
38. Gpr65 (G protein-coupled receptor 65): listed by NicheNet v1; predicted
39. Gpr68 (G protein-coupled receptor 68): listed by NicheNet v1; predicted
40. Gprc6a (G protein-coupled receptor family C group 6 member A): listed by NicheNet v1; predicted
41. Grm1 (Metabotropic glutamate receptor 1): listed by NicheNet v1; predicted
42. Grm5 (Metabotropic glutamate receptor 5): listed by NicheNet v1; predicted
43. Grpr (Gastrin-releasing peptide receptor): listed by NicheNet v1; predicted
44. Hcrtr1 (Orexin/Hypocretin receptor type 1): listed by NicheNet v1; predicted
45. Hcrtr2 (Orexin receptor type 2): listed by NicheNet v1; predicted
46. Hrh1 (Histamine H1 receptor): listed by NicheNet v1; predicted
47. Htr2a (5-hydroxytryptamine receptor 2A): listed by NicheNet v1; predicted
48. Htr2b (5-hydroxytryptamine receptor 2B): listed by NicheNet v1; predicted
49. Htr2c (5-hydroxytryptamine receptor 2C): listed by NicheNet v1; predicted
50. Kiss1r (KiSS-1 receptor): listed by NicheNet v1; predicted
51. Lpar1 (Lysophosphatidic acid receptor 1): listed by NicheNet v1; predicted
52. Lpar2 (Lysophosphatidic acid receptor 2): listed by NicheNet v1; predicted
53. Lpar3 (Lysophosphatidic acid receptor 3): listed by NicheNet v1; predicted
54. Lpar4 (Lysophosphatidic acid receptor 4): listed by NicheNet v1; predicted
55. Lpar5 (Lysophosphatidic acid receptor 5): listed by NicheNet v1; predicted
56. Lpar6 (Lysophosphatidic acid receptor 6): listed by NicheNet v1; predicted
57. Ltb4r1: listed by NicheNet v1; predicted
58. Ltb4r2 (Leukotriene B4 receptor 2): listed by NicheNet v1; predicted
59. Mchr1 (Melanin-concentrating hormone receptor 1): listed by NicheNet v1; predicted
60. Nmbr (Neuromedin-B receptor): listed by NicheNet v1; predicted
61. Nmur1 (Neuromedin-U receptor 1): listed by NicheNet v1; predicted
62. Nmur2 (Neuromedin-U receptor 2): listed by NicheNet v1; predicted
63. Npsr1 (Neuropeptide S receptor): listed by NicheNet v1; predicted
64. Ntsr1 (Neurotensin receptor type 1): listed by NicheNet v1; predicted
65. Ntsr2 (Neurotensin receptor type 2): listed by NicheNet v1; predicted
66. Opn4 (Melanopsin): listed by NicheNet v1; predicted
67. Oxtr (Oxytocin receptor): listed by NicheNet v1; predicted
68. P2ry1 (P2Y purinoceptor 1): listed by NicheNet v1; predicted
69. P2ry10 (Putative P2Y purinoceptor 10): listed by NicheNet v1; predicted
70. P2ry2 (P2Y purinoceptor 2): listed by NicheNet v1; predicted
71. P2ry6 (P2Y purinoceptor 6): listed by NicheNet v1; predicted
72. Prokr1 (Prokineticin receptor 1): listed by NicheNet v1; predicted
73. Prokr2 (Prokineticin receptor 2): listed by NicheNet v1; predicted
74. Ptafr (Platelet-activating factor receptor): listed by NicheNet v1; predicted
75. Ptger1 (Prostaglandin E2 receptor EP1 subtype): listed by NicheNet v1; predicted
76. Ptgfr (Prostaglandin F2-alpha receptor): listed by NicheNet v1; predicted
77. Qrfprl: listed by Skelly 2018
78. Tacr1 (Substance-P receptor): listed by NicheNet v1; predicted
79. Tacr2 (Substance-K receptor): listed by NicheNet v1; predicted
80. Tacr3 (Neuromedin-K receptor): listed by NicheNet v1; predicted
81. Tbxa2r (Thromboxane A2 receptor): listed by NicheNet v1; predicted
82. Trhr (Thyrotropin-releasing hormone receptor): listed by NicheNet v1; predicted
83. Uts2r (Urotensin-2 receptor): listed by NicheNet v1; predicted
84. Xcr1 (Chemokine XC receptor 1): listed by NicheNet v1; predicted

Ligand: Qrfp
Protein name: Orexigenic neuropeptide QRFP